MNXR109616: R05474

Reaction: 4-chlorophenylacetate = 2-(4'-Chlorophenyl)-3,3-dichloropropenoate
Not balanced or not checked.

The same reaction in each source database:
- KEGG R05474: 2-(4'-Chlorophenyl)-3,3-dichloropropenoate <=> 4-Chlorophenylacetate
- ModelSEED rxn03771 (R05474): 2-(4'-Chlorophenyl)-3,3-dichloropropenoate = 4-Chlorophenylacetate
